# Occult macular dystrophy
KEGG disease H01010
Category: Nervous system disease

Occult macular dystrophy (OMD) is an inherited or sporadic macular dystrophy characterized by progressive loss of macular function but normal ophthalmoscopic appearance. Patients with OMD have normal full-field electroretinograms (ERGs), but the focal macular ERGs (FMERGs) and multifocal ERGs are abnormal. OMD is inherited as an autosomal dominant trait. However, patients with sporadic disease have been also reported. Mutations in RP1L1 gene, which plays essential roles in the cone functions, are responsible for OMD.

[Genes]
- RP1L1 (RP1 like 1)

[Parent group]
- Macular dystrophy

[Classification]
- Human diseases in ICD-11 classification > 09 Diseases of the visual system > Disorders of the eyeball posterior segment > Disorders of the retina > 9B75  Macular disorders

[Cross-references]
- ICD-11: 9B75.Y
- OMIM: 613587

[References]
- Akahori M et al. Dominant mutations in RP1L1 are responsible for occult macular dystrophy. Am J Hum Genet 87:424-9 (2010) doi:10.1016/j.ajhg.2010.08.009
- Fujinami K et al. Fundus autofluorescence in autosomal dominant occult macular dystrophy. Arch Ophthalmol 129:597-602 (2011) doi:10.1001/archophthalmol.2011.96
